PathWhiz transport with no transporter recorded (Mus musculus)

PS(18:4(6Z,9Z,12Z,15Z)/22:2(13Z,16Z)): Endoplasmic Reticulum Membrane => Mitochondrial Inner Membrane
PE(18:4(6Z,9Z,12Z,15Z)/22:2(13Z,16Z)): Endoplasmic Reticulum Membrane <=> Mitochondrial Inner Membrane
PS(18:4(6Z,9Z,12Z,15Z)/22:4(7Z,10Z,13Z,16Z)): Endoplasmic Reticulum Membrane => Mitochondrial Inner Membrane
PE(18:4(6Z,9Z,12Z,15Z)/22:4(7Z,10Z,13Z,16Z)): Endoplasmic Reticulum Membrane <=> Mitochondrial Inner Membrane
PS(18:4(6Z,9Z,12Z,15Z)/22:5(4Z,7Z,10Z,13Z,16Z)): Endoplasmic Reticulum Membrane => Mitochondrial Inner Membrane
PE(18:4(6Z,9Z,12Z,15Z)/22:5(4Z,7Z,10Z,13Z,16Z)): Endoplasmic Reticulum Membrane <=> Mitochondrial Inner Membrane
PS(18:4(6Z,9Z,12Z,15Z)/22:5(7Z,10Z,13Z,16Z,19Z)): Endoplasmic Reticulum Membrane => Mitochondrial Inner Membrane
PE(18:4(6Z,9Z,12Z,15Z)/22:5(7Z,10Z,13Z,16Z,19Z)): Endoplasmic Reticulum Membrane <=> Mitochondrial Inner Membrane
PS(18:4(6Z,9Z,12Z,15Z)/22:6(4Z,7Z,10Z,13Z,16Z,19Z)): Endoplasmic Reticulum Membrane => Mitochondrial Inner Membrane
PE(18:4(6Z,9Z,12Z,15Z)/22:6(4Z,7Z,10Z,13Z,16Z,19Z)): Endoplasmic Reticulum Membrane <=> Mitochondrial Inner Membrane
PS(18:4(6Z,9Z,12Z,15Z)/24:0): Endoplasmic Reticulum Membrane => Mitochondrial Inner Membrane
PE(18:4(6Z,9Z,12Z,15Z)/24:0): Endoplasmic Reticulum Membrane <=> Mitochondrial Inner Membrane
PS(18:4(6Z,9Z,12Z,15Z)/24:1(15Z)): Endoplasmic Reticulum Membrane => Mitochondrial Inner Membrane
PE(18:4(6Z,9Z,12Z,15Z)/24:1(15Z)): Endoplasmic Reticulum Membrane <=> Mitochondrial Inner Membrane
PS(20:0/20:0): Endoplasmic Reticulum Membrane => Mitochondrial Inner Membrane
PE(20:0/20:0): Endoplasmic Reticulum Membrane <=> Mitochondrial Inner Membrane
PS(20:0/20:1(11Z)): Endoplasmic Reticulum Membrane => Mitochondrial Inner Membrane
PE(20:0/20:1(11Z)): Endoplasmic Reticulum Membrane <=> Mitochondrial Inner Membrane
PS(20:0/20:2(11Z,14Z)): Endoplasmic Reticulum Membrane => Mitochondrial Inner Membrane
PE(20:0/20:2(11Z,14Z)): Endoplasmic Reticulum Membrane <=> Mitochondrial Inner Membrane
PS(20:0/20:3(5Z,8Z,11Z)): Endoplasmic Reticulum Membrane => Mitochondrial Inner Membrane
PE(20:0/20:3(5Z,8Z,11Z)): Endoplasmic Reticulum Membrane <=> Mitochondrial Inner Membrane
PS(20:0/20:3(8Z,11Z,14Z)): Endoplasmic Reticulum Membrane => Mitochondrial Inner Membrane
PE(20:0/20:3(8Z,11Z,14Z)): Endoplasmic Reticulum Membrane <=> Mitochondrial Inner Membrane
PS(20:0/20:4(5Z,8Z,11Z,14Z)): Endoplasmic Reticulum Membrane => Mitochondrial Inner Membrane
PE(20:0/20:4(5Z,8Z,11Z,14Z)): Endoplasmic Reticulum Membrane <=> Mitochondrial Inner Membrane
PS(20:0/20:4(8Z,11Z,14Z,17Z)): Endoplasmic Reticulum Membrane => Mitochondrial Inner Membrane
PE(20:0/20:4(8Z,11Z,14Z,17Z)): Endoplasmic Reticulum Membrane <=> Mitochondrial Inner Membrane
PS(20:0/20:5(5Z,8Z,11Z,14Z,17Z)): Endoplasmic Reticulum Membrane => Mitochondrial Inner Membrane
PE(20:0/20:5(5Z,8Z,11Z,14Z,17Z)): Endoplasmic Reticulum Membrane <=> Mitochondrial Inner Membrane
PS(20:0/22:0): Endoplasmic Reticulum Membrane => Mitochondrial Inner Membrane
PE(20:0/22:0): Endoplasmic Reticulum Membrane <=> Mitochondrial Inner Membrane
PS(20:0/22:1(13Z)): Endoplasmic Reticulum Membrane => Mitochondrial Inner Membrane
PE(20:0/22:1(13Z)): Endoplasmic Reticulum Membrane <=> Mitochondrial Inner Membrane
PS(20:0/22:2(13Z,16Z)): Endoplasmic Reticulum Membrane => Mitochondrial Inner Membrane
PE(20:0/22:2(13Z,16Z)): Endoplasmic Reticulum Membrane <=> Mitochondrial Inner Membrane
PS(20:0/22:4(7Z,10Z,13Z,16Z)): Endoplasmic Reticulum Membrane => Mitochondrial Inner Membrane
PE(20:0/22:4(7Z,10Z,13Z,16Z)): Endoplasmic Reticulum Membrane <=> Mitochondrial Inner Membrane
PS(20:0/22:5(4Z,7Z,10Z,13Z,16Z)): Endoplasmic Reticulum Membrane => Mitochondrial Inner Membrane
PE(20:0/22:5(4Z,7Z,10Z,13Z,16Z)): Endoplasmic Reticulum Membrane <=> Mitochondrial Inner Membrane
PS(20:0/22:5(7Z,10Z,13Z,16Z,19Z)): Endoplasmic Reticulum Membrane => Mitochondrial Inner Membrane
PE(20:0/22:5(7Z,10Z,13Z,16Z,19Z)): Endoplasmic Reticulum Membrane <=> Mitochondrial Inner Membrane
PS(20:0/22:6(4Z,7Z,10Z,13Z,16Z,19Z)): Endoplasmic Reticulum Membrane => Mitochondrial Inner Membrane
PE(20:0/22:6(4Z,7Z,10Z,13Z,16Z,19Z)): Endoplasmic Reticulum Membrane <=> Mitochondrial Inner Membrane
PS(20:0/24:0): Endoplasmic Reticulum Membrane => Mitochondrial Inner Membrane
PE(20:0/24:0): Endoplasmic Reticulum Membrane <=> Mitochondrial Inner Membrane
PS(20:0/24:1(15Z)): Endoplasmic Reticulum Membrane => Mitochondrial Inner Membrane
PE(20:0/24:1(15Z)): Endoplasmic Reticulum Membrane <=> Mitochondrial Inner Membrane
PS(20:1(11Z)/20:1(11Z)): Endoplasmic Reticulum Membrane => Mitochondrial Inner Membrane
PE(20:1(11Z)/20:1(11Z)): Endoplasmic Reticulum Membrane <=> Mitochondrial Inner Membrane
PS(20:1(11Z)/20:2(11Z,14Z)): Endoplasmic Reticulum Membrane => Mitochondrial Inner Membrane
PE(20:1(11Z)/20:2(11Z,14Z)): Endoplasmic Reticulum Membrane <=> Mitochondrial Inner Membrane
PS(20:1(11Z)/20:3(5Z,8Z,11Z)): Endoplasmic Reticulum Membrane => Mitochondrial Inner Membrane
PE(20:1(11Z)/20:3(5Z,8Z,11Z)): Endoplasmic Reticulum Membrane <=> Mitochondrial Inner Membrane
PS(20:1(11Z)/20:3(8Z,11Z,14Z)): Endoplasmic Reticulum Membrane => Mitochondrial Inner Membrane
PE(20:1(11Z)/20:3(8Z,11Z,14Z)): Endoplasmic Reticulum Membrane <=> Mitochondrial Inner Membrane
PS(20:1(11Z)/20:4(5Z,8Z,11Z,14Z)): Endoplasmic Reticulum Membrane => Mitochondrial Inner Membrane
PE(20:1(11Z)/20:4(5Z,8Z,11Z,14Z)): Endoplasmic Reticulum Membrane <=> Mitochondrial Inner Membrane
PS(20:1(11Z)/20:4(8Z,11Z,14Z,17Z)): Endoplasmic Reticulum Membrane => Mitochondrial Inner Membrane
PE(20:1(11Z)/20:4(8Z,11Z,14Z,17Z)): Endoplasmic Reticulum Membrane <=> Mitochondrial Inner Membrane
PS(20:1(11Z)/20:5(5Z,8Z,11Z,14Z,17Z)): Endoplasmic Reticulum Membrane => Mitochondrial Inner Membrane
PE(20:1(11Z)/20:5(5Z,8Z,11Z,14Z,17Z)): Endoplasmic Reticulum Membrane <=> Mitochondrial Inner Membrane
PS(20:1(11Z)/22:0): Endoplasmic Reticulum Membrane => Mitochondrial Inner Membrane
PE(20:1(11Z)/22:0): Endoplasmic Reticulum Membrane <=> Mitochondrial Inner Membrane
PS(20:1(11Z)/22:1(13Z)): Endoplasmic Reticulum Membrane => Mitochondrial Inner Membrane
PE(20:1(11Z)/22:1(13Z)): Endoplasmic Reticulum Membrane <=> Mitochondrial Inner Membrane
PS(20:1(11Z)/22:2(13Z,16Z)): Endoplasmic Reticulum Membrane => Mitochondrial Inner Membrane
PE(20:1(11Z)/22:2(13Z,16Z)): Endoplasmic Reticulum Membrane <=> Mitochondrial Inner Membrane
PS(20:1(11Z)/22:4(7Z,10Z,13Z,16Z)): Endoplasmic Reticulum Membrane => Mitochondrial Inner Membrane
PE(20:1(11Z)/22:4(7Z,10Z,13Z,16Z)): Endoplasmic Reticulum Membrane <=> Mitochondrial Inner Membrane
PS(20:1(11Z)/22:5(4Z,7Z,10Z,13Z,16Z)): Endoplasmic Reticulum Membrane => Mitochondrial Inner Membrane
PE(20:1(11Z)/22:5(4Z,7Z,10Z,13Z,16Z)): Endoplasmic Reticulum Membrane <=> Mitochondrial Inner Membrane
PS(20:1(11Z)/22:5(7Z,10Z,13Z,16Z,19Z)): Endoplasmic Reticulum Membrane => Mitochondrial Inner Membrane
PE(20:1(11Z)/22:5(7Z,10Z,13Z,16Z,19Z)): Endoplasmic Reticulum Membrane <=> Mitochondrial Inner Membrane
PS(20:1(11Z)/22:6(4Z,7Z,10Z,13Z,16Z,19Z)): Endoplasmic Reticulum Membrane => Mitochondrial Inner Membrane
PE(20:1(11Z)/22:6(4Z,7Z,10Z,13Z,16Z,19Z)): Endoplasmic Reticulum Membrane <=> Mitochondrial Inner Membrane
PS(20:1(11Z)/24:0): Endoplasmic Reticulum Membrane => Mitochondrial Inner Membrane
PE(20:1(11Z)/24:0): Endoplasmic Reticulum Membrane <=> Mitochondrial Inner Membrane
PS(20:1(11Z)/24:1(15Z)): Endoplasmic Reticulum Membrane => Mitochondrial Inner Membrane
PE(20:1(11Z)/24:1(15Z)): Endoplasmic Reticulum Membrane <=> Mitochondrial Inner Membrane
PS(20:2(11Z,14Z)/20:2(11Z,14Z)): Endoplasmic Reticulum Membrane => Mitochondrial Inner Membrane
PE(20:2(11Z,14Z)/20:2(11Z,14Z)): Endoplasmic Reticulum Membrane <=> Mitochondrial Inner Membrane
PS(20:2(11Z,14Z)/20:3(5Z,8Z,11Z)): Endoplasmic Reticulum Membrane => Mitochondrial Inner Membrane
PE(20:2(11Z,14Z)/20:3(5Z,8Z,11Z)): Endoplasmic Reticulum Membrane <=> Mitochondrial Inner Membrane
PS(20:2(11Z,14Z)/20:3(8Z,11Z,14Z)): Endoplasmic Reticulum Membrane => Mitochondrial Inner Membrane
PE(20:2(11Z,14Z)/20:3(8Z,11Z,14Z)): Endoplasmic Reticulum Membrane <=> Mitochondrial Inner Membrane
PS(20:2(11Z,14Z)/20:4(5Z,8Z,11Z,14Z)): Endoplasmic Reticulum Membrane => Mitochondrial Inner Membrane
PE(20:2(11Z,14Z)/20:4(5Z,8Z,11Z,14Z)): Endoplasmic Reticulum Membrane <=> Mitochondrial Inner Membrane
PS(20:2(11Z,14Z)/20:4(8Z,11Z,14Z,17Z)): Endoplasmic Reticulum Membrane => Mitochondrial Inner Membrane
PE(20:2(11Z,14Z)/20:4(8Z,11Z,14Z,17Z)): Endoplasmic Reticulum Membrane <=> Mitochondrial Inner Membrane
PS(20:2(11Z,14Z)/20:5(5Z,8Z,11Z,14Z,17Z)): Endoplasmic Reticulum Membrane => Mitochondrial Inner Membrane
PE(20:2(11Z,14Z)/20:5(5Z,8Z,11Z,14Z,17Z)): Endoplasmic Reticulum Membrane <=> Mitochondrial Inner Membrane
PS(20:2(11Z,14Z)/22:0): Endoplasmic Reticulum Membrane => Mitochondrial Inner Membrane